Chondrodysplasia Punctata II, X-Linked Dominant (CDPX2)
Source: PathBank, through Pathway Commons. Organism: Homo sapiens.
Genes (23): ACAT1, ACAT2, CYP51A1, DHCR24, EBP, FDFT1, FDPS, GGPS1, HMGCR, HMGCS2, HSD17B7, IDI1, LIPA, LSS, MSMO1, MVD, MVK, NSDHL, PMVK, SC5D, SOAT1, SQLE, TM7SF2
Small molecules (35): (3S)-3-hydroxy-3-methylglutaryl-CoA; (R)-5-diphosphomevalonic acid; (R)-5-phosphomevalonic acid; (S)-2,3-epoxysqualene; 14-demethyllanosterol; 2-trans,6-trans-farnesyl diphosphate; 24,25-dihydrolanosterol; 3-Keto-4-methylzymosterol; 4,4-Dimethyl-5a-cholesta-8-en-3b-ol; 4,4-dimethyl-5alpha-cholesta-8,14,24-trien-3beta-ol; 4a-Carboxy-4b-methyl-5a-cholesta-8,24-dien-3b-ol; 4alpha-methylzymosterol; 5alpha-cholest-7-en-3beta-ol; 5alpha-cholest-8-en-3beta-ol; 5alpha-cholesta-7,24-dien-3beta-ol; 7-dehydrodesmosterol; 8-Dehydrocholesterol; Coenzyme A; acetoacetyl-CoA; acetyl-CoA; calciol; cholesta-5,7-dien-3beta-ol; cholesterol; cholesteryl ester; desmosterol; formic acid; geranyl diphosphate; hexadecanoic acid; isopentenyl diphosphate; lanosterol; mevalonic acid; prenyl diphosphate; squalene; water; zymosterol
Pathway Commons derived these pairs by rule from the database's reactions. Any PMIDs belong to those reactions, and may not test the pair.

Binary relations derived from the pathway's reactions:
- ACAT1 catalyses a step that precedes the step catalysed by ACAT2 [PMID 5725512, 15733928, 17371050]; HMGCS2 [PMID 676035, 3709573, 5725512, 7893153, 11479731, 17371050].
- ACAT2 catalyses a step that precedes the step catalysed by ACAT1 [PMID 5725512, 15733928, 17371050]; HMGCS2 [PMID 1358203, 7893153, 15733928].
- CYP51A1 catalyses a step that precedes the step catalysed by TM7SF2 [PMID 2007571, 3771545, 8619637, 11969204, 12618959, 16784888 and 1 more].
- DHCR24 catalyses a step that precedes the step catalysed by CYP51A1, MSMO1; EBP [PMID 10391218, 10391219, 11519011, 14404284, 17984220, 19520779 and 2 more]; SC5D [PMID 3037232, 10344195, 10786622, 11519011, 12189593, 17984220 and 2 more].
- EBP catalyses a step that precedes the step catalysed by DHCR24 [PMID 3037232, 9894009, 10391219, 11519011, 12133002, 17984220 and 2 more]; SC5D [PMID 2422166, 3997841, 9291139, 9894009, 10344195, 10391218 and 8 more].
- FDFT1 catalyses a step that precedes the step catalysed by SQLE [PMID 7864626, 10666321, 10896663].
- FDPS catalyses a step that precedes the step catalysed by GGPS1 [PMID 7295734, 9741684, 10026212, 16684881, 16698791, 33246356].
- GGPS1 catalyses a step that precedes the step catalysed by FDPS [PMID 7295734, 9741684, 10026212, 16684881, 16698791, 33246356].
- HMGCS2 catalyses a step that precedes the step catalysed by ACAT1 [PMID 676035, 3709573, 5725512, 7893153, 11479731, 17371050]; ACAT2 [PMID 1358203, 7893153, 15733928].
- LSS catalyses a step that precedes the step catalysed by CYP51A1 [PMID 2007571, 3771545, 5918048, 8593458, 8619637, 11969204 and 2 more]; DHCR24 [PMID 1577721, 3356951, 3746668, 5918048, 8593458, 14404284 and 3 more].
- MSMO1 catalyses a step that precedes the step catalysed by NSDHL [PMID 240818, 4401584, 7228857, 8663358, 10710235, 12829805 and 1 more].
- MVD catalyses a step that precedes the step catalysed by FDPS [PMID 7295734, 8188698, 8626466, 9741684, 10026212, 16684881 and 2 more]; GGPS1 [PMID 6833883, 8626466, 9741684, 10026212, 16684881, 16698791 and 6 more].
- NSDHL catalyses a step that precedes the step catalysed by HSD17B7 [PMID 4401584, 10710235, 11969204, 12829805, 14506130].
- SC5D catalyses a step that precedes the step catalysed by DHCR24, EBP.
- SQLE catalyses a step that precedes the step catalysed by LSS [PMID 5918048, 8593458, 10666321, 14766201].
- TM7SF2 catalyses a step that precedes the step catalysed by DHCR24; MSMO1 [PMID 16784888].
- 4a-Carboxy-4b-methyl-5a-cholesta-8,24-dien-3b-ol is consumed under control of NSDHL.
- Coenzyme A is consumed under control of ACAT1, ACAT2.
- Each of acetoacetyl-CoA, acetyl-CoA is consumed under control of ACAT1, ACAT2, HMGCS2.
- water is consumed under control of HMGCS2.
- squalene is consumed under control of SQLE [PMID 10666321].
- (S)-2,3-epoxysqualene is consumed under control of LSS [PMID 5918048, 8593458, 14766201, 17925399, 17925400, 18830876 and 1 more].
- (3S)-3-hydroxy-3-methylglutaryl-CoA is consumed under control of HMGCR [PMID 2991281, 6833883, 17015489, 18216769].
- hexadecanoic acid is consumed under control of LIPA, SOAT1.
- (R)-5-diphosphomevalonic acid is consumed under control of MVD [PMID 6833883, 8188698, 8626466, 17015489, 18216769].
- prenyl diphosphate is consumed under control of FDPS, GGPS1 [PMID 9741684, 10026212, 16684881, 33246356]; IDI1.
- cholesterol is consumed under control of DHCR24, LIPA; SOAT1 [PMID 8049197, 8407899, 9020103, 9756920, 9857049, 10438503 and 4 more].
- 5alpha-cholesta-7,24-dien-3beta-ol is consumed under control of DHCR24 [PMID 3037232, 11519011, 17984220, 19520779, 19520780].
- lanosterol is consumed under control of CYP51A1 [PMID 2007571, 3771545, 8619637, 11969204, 18694951, 20149798]; DHCR24 [PMID 1577721, 3356951, 3746668, 14404284, 23050906, 24095826].
- isopentenyl diphosphate is consumed under control of FDPS, GGPS1, IDI1.
- 5alpha-cholest-7-en-3beta-ol is consumed under control of DHCR24; EBP [PMID 11111101]; SC5D [PMID 10344195, 10786622, 12189593, 12812989, 14404284, 26114596].
- geranyl diphosphate is consumed under control of FDPS, GGPS1 [PMID 9741684, 10026212, 16684881].
- 2-trans,6-trans-farnesyl diphosphate is consumed under control of FDFT1.
- (R)-5-phosphomevalonic acid is consumed under control of PMVK.
- desmosterol is consumed under control of DHCR24 [PMID 6833883, 11519011, 17015489, 17984220, 18216769, 19520779 and 2 more].
- cholesta-5,7-dien-3beta-ol is consumed under control of DHCR24, EBP, SC5D.
- 4,4-dimethyl-5alpha-cholesta-8,14,24-trien-3beta-ol is consumed under control of TM7SF2 [PMID 12618959, 16784888].
- zymosterol is consumed under control of DHCR24 [PMID 11519011, 14404284, 17984220, 19520779, 19520780, 26114596]; EBP [PMID 2422166, 9894009, 10391218, 10391219, 12133002].
- 14-demethyllanosterol is consumed under control of DHCR24, MSMO1.
- mevalonic acid is consumed under control of MVK [PMID 9392419].
- Each of 7-dehydrodesmosterol, 24,25-dihydrolanosterol is consumed under control of DHCR24.
- 3-Keto-4-methylzymosterol is consumed under control of HSD17B7.
- 4a-Carboxy-4b-methyl-5a-cholesta-8,24-dien-3b-ol is used to produce 3-Keto-4-methylzymosterol.
- Coenzyme A is used to produce acetyl-CoA.
- acetoacetyl-CoA is used to produce (3S)-3-hydroxy-3-methylglutaryl-CoA, Coenzyme A, acetyl-CoA.
- acetyl-CoA is used to produce (3S)-3-hydroxy-3-methylglutaryl-CoA, Coenzyme A, acetoacetyl-CoA.
- water is used to produce (3S)-3-hydroxy-3-methylglutaryl-CoA, Coenzyme A.
- squalene is used to produce (S)-2,3-epoxysqualene [PMID 1964954, 10666321].
- (S)-2,3-epoxysqualene is used to produce lanosterol [PMID 5918048, 8593458, 14766201, 17925399, 17925400, 18830876 and 1 more].
- (3S)-3-hydroxy-3-methylglutaryl-CoA is used to produce Coenzyme A, mevalonic acid.
- hexadecanoic acid is used to produce cholesteryl ester, water.
- (R)-5-diphosphomevalonic acid is used to produce isopentenyl diphosphate.
- prenyl diphosphate is used to produce isopentenyl diphosphate; geranyl diphosphate [PMID 9741684, 10026212, 16684881, 33246356].
- cholesterol is used to produce water; cholesteryl ester [PMID 4335615, 4340992, 8049197, 8407899, 9756920, 9829992 and 7 more]; desmosterol [PMID 11111101].
- 5alpha-cholesta-7,24-dien-3beta-ol is used to produce 5alpha-cholest-7-en-3beta-ol [PMID 7946524, 17984220, 19520779, 19520780]; 7-dehydrodesmosterol [PMID 3997841, 10344195, 12189593, 12812989].
- lanosterol is used to produce 4,4-dimethyl-5alpha-cholesta-8,14,24-trien-3beta-ol [PMID 2007571, 3771545, 7946524, 8619637, 10405341, 11111101 and 2 more]; 24,25-dihydrolanosterol [PMID 14404284, 23050906, 24095826]; formic acid.
- isopentenyl diphosphate is used to produce 2-trans,6-trans-farnesyl diphosphate, geranyl diphosphate, prenyl diphosphate.
- 5alpha-cholest-7-en-3beta-ol is used to produce 5alpha-cholesta-7,24-dien-3beta-ol [PMID 7946524]; 5alpha-cholest-8-en-3beta-ol [PMID 4475632, 5810070, 11111101, 12133002]; cholesta-5,7-dien-3beta-ol [PMID 10344195, 12189593, 12812989, 14404284, 26114596].
- geranyl diphosphate is used to produce 2-trans,6-trans-farnesyl diphosphate.
- 2-trans,6-trans-farnesyl diphosphate is used to produce squalene.
- (R)-5-phosphomevalonic acid is used to produce (R)-5-diphosphomevalonic acid.
- desmosterol is used to produce cholesterol [PMID 6833883, 11111101, 11519011, 17015489, 17984220, 18216769 and 2 more].
- cholesta-5,7-dien-3beta-ol is used to produce 5alpha-cholest-7-en-3beta-ol, 7-dehydrodesmosterol, 8-Dehydrocholesterol, calciol; cholesterol [PMID 9465114, 14404284, 15670717, 26114596].
- 4,4-dimethyl-5alpha-cholesta-8,14,24-trien-3beta-ol is used to produce 14-demethyllanosterol [PMID 7946524, 9878250, 11969204, 12618959, 16784888].
- zymosterol is used to produce 5alpha-cholesta-7,24-dien-3beta-ol [PMID 2422166, 10391218, 10391219]; 5alpha-cholest-8-en-3beta-ol [PMID 9291139, 9638657, 11519011, 12162789, 14404284, 17984220 and 3 more].
- 14-demethyllanosterol is used to produce 4a-Carboxy-4b-methyl-5a-cholesta-8,24-dien-3b-ol [PMID 6299366, 7430141, 14653780]; 4,4-Dimethyl-5a-cholesta-8-en-3b-ol.
- 4alpha-methylzymosterol is used to produce zymosterol [PMID 11108725].
- mevalonic acid is used to produce (R)-5-phosphomevalonic acid.
- 7-dehydrodesmosterol is used to produce desmosterol [PMID 9465114, 10329655, 11111101]; cholesta-5,7-dien-3beta-ol.
- 24,25-dihydrolanosterol is used to produce lanosterol.
- 3-Keto-4-methylzymosterol is used to produce 4alpha-methylzymosterol.
- Each of ACAT1, ACAT2 controls production of Coenzyme A, acetoacetyl-CoA, acetyl-CoA.
- CYP51A1 controls production of 4,4-dimethyl-5alpha-cholesta-8,14,24-trien-3beta-ol [PMID 2007571, 3771545, 8619637, 11969204, 20149798]; formic acid.
- DHCR24 controls production of 4,4-Dimethyl-5a-cholesta-8-en-3b-ol, 5alpha-cholesta-7,24-dien-3beta-ol, 7-dehydrodesmosterol, cholesta-5,7-dien-3beta-ol, desmosterol, lanosterol; cholesterol [PMID 6833883, 11519011, 17015489, 17984220, 18216769, 19520779 and 2 more]; 5alpha-cholest-8-en-3beta-ol [PMID 11519011, 14404284, 17984220, 19520779, 19520780, 26114596]; 5alpha-cholest-7-en-3beta-ol [PMID 3037232, 11519011, 17984220, 19520779, 19520780]; 24,25-dihydrolanosterol [PMID 1577721, 3356951, 3746668, 14404284, 23050906, 24095826].
- EBP controls production of cholesterol; 5alpha-cholesta-7,24-dien-3beta-ol [PMID 2422166, 9894009, 10391218, 10391219, 12133002]; 5alpha-cholest-8-en-3beta-ol [PMID 11111101].
- FDFT1 controls production of squalene [PMID 1318747, 7864626, 10896663].
- Each of FDPS, GGPS1 controls production of geranyl diphosphate [PMID 9741684, 10026212, 16684881, 33246356]; 2-trans,6-trans-farnesyl diphosphate.
- HMGCR controls production of Coenzyme A, mevalonic acid.
- HMGCS2 controls production of Coenzyme A; (3S)-3-hydroxy-3-methylglutaryl-CoA [PMID 1358203, 7893153, 11479731].
- HSD17B7 controls production of 4alpha-methylzymosterol [PMID 12829805].
- IDI1 controls production of prenyl diphosphate [PMID 8806705]; isopentenyl diphosphate.
- LIPA controls production of cholesteryl ester, water.
- LSS controls production of lanosterol [PMID 5918048, 8593458, 14766201, 17925399, 17925400, 18830876 and 1 more].
- MSMO1 controls production of 4a-Carboxy-4b-methyl-5a-cholesta-8,24-dien-3b-ol.
- MVD controls production of isopentenyl diphosphate.
- MVK controls production of (R)-5-phosphomevalonic acid.
- NSDHL controls production of 3-Keto-4-methylzymosterol.
- PMVK controls production of (R)-5-diphosphomevalonic acid [PMID 6833883, 11111079, 14729858, 16519518, 17015489, 18216769].
- SC5D controls production of 5alpha-cholest-7-en-3beta-ol; cholesta-5,7-dien-3beta-ol [PMID 10344195, 10786622, 12189593, 12812989, 14404284, 26114596].
- SOAT1 controls production of water; cholesteryl ester [PMID 8049197, 8407899, 9756920, 10438503, 11584272, 15850387 and 2 more].
- SQLE controls production of (S)-2,3-epoxysqualene [PMID 10666321].
- TM7SF2 controls production of 14-demethyllanosterol [PMID 12618959, 16784888].
- Coenzyme A reacts with acetoacetyl-CoA.
- acetoacetyl-CoA reacts with acetyl-CoA, water.
- acetyl-CoA reacts with water.
- hexadecanoic acid reacts with cholesterol.
- prenyl diphosphate reacts with isopentenyl diphosphate.
- isopentenyl diphosphate reacts with geranyl diphosphate.